Organism: Oryctolagus cuniculus
Source: PhosphoSitePlus kinase-substrate dataset
Notation: residue and position, then seven residues on each side, with modifiable residues in lower case

Substrates (1):
- PPP1CA (protein phosphatase 1 catalytic subunit alpha): T320 NPGGRPItPPRNsAK (in vitro, human kinase)

Kinase: LMTK2 (lemur tail kinase 2)
